Antimicrobial Autophagy: A Conserved Innate Immune Response in Drosophila
Antimicrobial Autophagy: A Conserved Innate Immune Response in Drosophila. Ryan H. Moy, et al. J Innate Immun. ;5(5):444-455. PMC3799998, F1

Comparison of autophagy pathways in Drosophila and mammals. In both flies and mammals, autophagy proceeds through three defined stages that depend on a number of conserved genes comprising the core autophagic machinery. Autophagy is regulated by the nutrient signaling pathway, in which the kinase TOR normally inhibits autophagy under nutrient-rich conditions. Autophagy initiation involves a multiprotein complex containing Atg13 and the serine/threonine kinase Atg1, which activates formation of the pre-autophagosomal membrane. Nucleation of the pre-autophagosomal membrane is mediated by a complex that contains the type III PI3K Vps34. Elongation of the membrane proceeds through two ubiquitin-like conjugation steps. Atg8 (LC3) acquires a phosphatidylethanolamine group to form Atg8-II (LC3-II), which is incorporated into the nascent autophagosomal membrane and helps recruit substrates for degradation. In the second reaction, Atg5 is conjugated to Atg12, which then associates with Atg16. Genes that have not been validated in autophagy in Drosophila are depicted as white boxes.

Automatic matches of the figure's words to Homo sapiens gene names (unchecked): MTOR, ULK1, ULK2, ATG101, ATG13, ATG14, PIK3R4, UVRAG, AMBRA1, ATG12, ATG5, ATG3, ATG7, ATG10
